EC 2.7.8.29: L-serine-phosphatidylethanolamine phosphatidyltransferase

Other names: phosphatidylserine synthase 2
Class: Transferases (EC 2.-.-.-) > Transferring phosphorus-containing groups (EC 2.7.-.-) > Transferases for other substituted phosphate groups (EC 2.7.8.-)
Reaction catalysed:
- a 1,2-diacyl-sn-glycero-3-phosphoethanolamine + L-serine = a 1,2-diacyl-sn-glycero-3-phospho-L-serine + ethanolamine
Rhea reactions: a 1,2-diacyl-sn-glycero-3-phosphoethanolamine + L-serine = a 1,2-diacyl-sn-glycero-3-phospho-L-serine + ethanolamine (RHEA:27606)
Comments:
- This mammalian enzyme catalyzes an exchange reaction in which the polar head group of phosphatidylethanolamine is replaced by L-serine.
Pathways recorded on its proteins:
- Phospholipid metabolism; phosphatidylserine biosynthesis (16)
- Phospholipid metabolism; phosphatidylethanolamine biosynthesis; phosphatidylethanolamine from CDP-diacylglycerol (1)

Swiss-Prot proteins (17 in 10 organisms):
- Arabidopsis thaliana (Mouse-ear cress): PSS1 (F4HXY7)
- Bos taurus (Bovine): PTDSS1 (Q2KHY9)
- Cricetulus griseus (Chinese hamster) (Cricetulus barabensis griseus): PTDSS1 (Q00576), PTDSS2 (O08888)
- Danio rerio (Zebrafish) (Brachydanio rerio): ptdss1 (Q803C9), ptdss2 (E7EY42)
- Drosophila melanogaster (Fruit fly): Pss (Q9VPD3)
- Gallus gallus (Chicken): PTDSS1 (Q5ZM65), PTDSS1 (E1BYA3)
- Homo sapiens (Human): PTDSS1 (P48651), PTDSS2 (Q9BVG9)
- Mus musculus (Mouse): Ptdss1 (Q99LH2), Ptdss2 (Q9Z1X2)
- Rattus norvegicus (Rat): Ptdss1 (Q5PQL5), Ptdss2 (B2GV22)
- Xenopus tropicalis (Western clawed frog) (Silurana tropicalis): ptdss1 (B1H3H9), ptdss2 (Q08D11)
